Reaction: H2O + 3,4-Dinitrophenyl 6-phospho-beta-D-glucoside <-> beta-D-Glucose 6-phosphate + 3,4-Dinitrophenol (SABIO-RK)

Bacillus subtilis: maltose-6'-phosphate glucosidase (EC 3.2.1.122), glvA (P54716). Source: Mechanism of GlvA from Bacillus subtilis: a detailed kinetic analysis of a 6-phospho-alpha-glucosidase from glycoside hydrolase family 4 (PMID 17676871).
  3,4-Dinitrophenyl 6-phospho-beta-D-glucoside + H2O => 3,4-Dinitrophenol + beta-D-Glucose 6-phosphate; cofactor NAD+, Mn2+; rate law Michaelis-Menten; pH 7.5, 37 °C; kcat/Km(3,4-Dinitrophenyl 6-phospho-beta-D-glucoside) 1.5e+05 M^-1 s^-1, Km(3,4-Dinitrophenyl 6-phospho-beta-D-glucoside) 2.9e-06 M, kcat 0.42 s^-1, concentration(NAD+) 0.0001 M, concentration(Mn2+) 0.001 M, concentration(unknown compound) 6.5e-08 M
  H2O + 3,4-Dinitrophenyl 6-phospho-beta-D-glucoside => 3,4-Dinitrophenol + beta-D-Glucose 6-phosphate; cofactor NAD+, Mn2+; rate law Michaelis-Menten; pH 8.4, 37 °C; Km(3,4-Dinitrophenyl 6-phospho-beta-D-glucoside) 1.9e-06 M, concentration(NAD+) 0.0001 M, kcat 0.36 s^-1, concentration(unknown compound) 6.5e-08 M, kcat/Km(3,4-Dinitrophenyl 6-phospho-beta-D-glucoside) 1.9e+05 M^-1 s^-1, concentration(Mn2+) 0.001 M